Col4a5 (MGI:MGI:88456)
Organism: Mus musculus
Type: Gene Ontology causal activity model

Annotated activities:
- Col4a5 acts causally upstream of or within collagen-activated tyrosine kinase receptor signaling pathway [genetic interaction: PMID 10970885]
- Col4a5 acts causally upstream of or within neuromuscular junction development [mutant phenotype: PMID 17418794]
Other statements:
- Col4a5 (located in basement membrane (part of embryo)) [direct assay: PMID 18757743]
- Col4a5 (located in basement membrane (part of skeletal muscle tissue)) [direct assay: PMID 7885444]
- Col4a5 (located in basement membrane) [direct assay: PMID 9264260]
- Col4a5 (located in neuromuscular junction (part of skeletal muscle tissue)) [direct assay: PMID 7885444]
- Col4a5 (part of collagen type IV trimer) [direct assay: PMID 12101409]